Pathway: CTP biosynthesis via de novo pathway
Organism: Staphylococcus aureus (strain Mu50 / ATCC 700699)

Class: Pyrimidine metabolism

Sub-pathway: UDP from UMP (UMPK route)
Step 1 of 1: Uridylate kinase, gene pyrH (SAV1258), UniProt P65935, EC 2.7.4.22
  UMP + ATP = UDP + ADP [RHEA:24400]
  Regulation: Allosterically activated by GTP. Inhibited by UTP.
  Location: Cytoplasm
  Evidence for the pathway: by sequence model

Sub-pathway: CTP from UDP
Step 2 of 2: CTP synthase, gene pyrG (SAV2127), UniProt P65923, EC 6.3.4.2
  UTP + L-glutamine + ATP + H2O = CTP + L-glutamate + ADP + phosphate + 2 H(+) [RHEA:26426]
  L-glutamine + H2O = L-glutamate + NH4(+) [RHEA:15889]
  UTP + NH4(+) + ATP = CTP + ADP + phosphate + 2 H(+) [RHEA:16597]
  Regulation: Allosterically activated by GTP, when glutamine is the substrate; GTP has no effect on the reaction when ammonia is the substrate. The allosteric effector GTP functions by stabilizing the protein conformation that binds the tetrahedral intermediate(s) formed during glutamine hydrolysis. Inhibited by the product CTP, via allosteric rather than competitive inhibition.
  Evidence for the pathway: by sequence model
